NUP49 (SGD:S000003140)
GO-CAM causal activity model. Organism: Saccharomyces cerevisiae S288C.

Annotated activities:
- NUP49 acts in tRNA export from nucleus [mutant phenotype: PMID 8524308]
- NUP49 acts in ribosomal large subunit export from nucleus [mutant phenotype: PMID 9971735]
- NUP49 acts in protein import into nucleus [mutant phenotype: PMID 7813444]
- NUP49 acts in poly(A)+ mRNA export from nucleus [mutant phenotype: PMID 7813444]
- NUP49 has structural constituent of nuclear pore [direct assay: PMID 19680227]
Other statements:
- NUP49 (located in nuclear envelope) [high throughput direct assay: PMID 11914276]
- NUP49 (part of nuclear pore central transport channel) [direct assay: PMID 24574455]
- NUP49 (part of nuclear pore) [direct assay: PMID 10684247]